MNXR109557: R05409

Reaction: H(+) (MNXM1) + (2E,4E)-2,5-dichloromuconate (MNXM5442) = 3,6-dichlorocatechol (MNXM5500) + O2 (MNXM735438)
Mass and charge balanced.
Compounds:
- H(+) (MNXM1; mnx:PROTON), H, charge 1, SMILES [H+]
- (2E,4E)-2,5-dichloromuconate (MNXM5442; chebi:19375), C6H2Cl2O4, charge -2, SMILES O=C([O-])/C(Cl)=C\C=C(\Cl)C(=O)[O-]
- 3,6-dichlorocatechol (MNXM5500; chebi:77767), C6H3Cl2O2, charge -1, SMILES [O-]C1=C(O)C(Cl)=CC=C1Cl
- O2 (MNXM735438; chebi:15379), O2, charge 0, SMILES O=O
EC numbers: 1.13.11.-; 1.13.11.M6

The same reaction in each source database:
- KEGG R05409: 3,6-Dichlorocatechol + Oxygen <=> 2,5-Dichloro-cis,cis-muconate
- MetaCyc CHLOROCATDIOXY-RXN: 3,6-dichlorocatechol + dioxygen => 2,5-dichloro-cis,cis-muconate + 2 H+
- Rhea 35055: 3,6-dichlorocatechol + O2 = (2E,4E)-2,5-dichloromuconate + H(+)
- ModelSEED rxn03709 (R05409): O2 + 3,6-Dichlorocatechol = 2 H+ + 2,5-Dichloro-cis,cis-muconate
